kaempferol glycoside biosynthesis (Arabidopsis)

20 reactions in ModelSEED biochemistry, ordered through shared intermediates.

1. UDPglucose:flavonol 3-O-D-glucosyltransferase (rxn04463): UDP-glucose + Luteolin => UDP + H+ + Kaempferol 3-O-glucoside. EC 2.4.1.91; dG'0 -17.7 +/- 0.5 kcal/mol (eQuilibrator)
2. RXN-8270.c (rxn24737): Kaempferol 3-O-glucoside + UDP-GLUCOSE <=> UDP + kaempferol 3,7-O-diglucoside. EC 2.4.1.-
3. RXN-8289.c (rxn24755): UDP + H+ + kaempferol 3-O-beta-D-glucosyl-(1->2)-glucoside => Kaempferol 3-O-glucoside + UDP-GLUCOSE. EC 2.4.1.239; dG'0 2.1 +/- 0.5 kcal/mol (eQuilibrator)
4. RXN-8263.c (rxn24727): Kaempferol + UDP-GLUCOSE <=> UDP + H+ + kaempferol 7-O-glucoside. EC 2.4.1.237; dG'0 -19.3 +/- 0.4 kcal/mol (eQuilibrator)
5. RXN-8263.c.metaexp.CPD-12575 (rxn30949): UDP-glucose + Kaempferol <=> UDP + H+ + kaempferol 7-O-glucoside. EC 2.4.1.237; dG'0 -18.6 +/- 0.5 kcal/mol (eQuilibrator)
6. RXN1F-474.c (rxn26526): dTDP-rhamnose + Kaempferol => H+ + dTDP + kaempferol-3-O-rhamnopyranoside. EC 2.4.1.-; dG'0 -21.0 +/- 0.7 kcal/mol (eQuilibrator)
7. RXN-8266.c (rxn24731): kaempferol-3-O-rhamnopyranoside + UDP-GLUCOSE <=> UDP + kaempferol 3-O-rhamnoside-7-O-glucoside. EC 2.4.1.-
8. RXN1F-474 (rxn31010): UDP-L-rhamnose + Kaempferol => UDP + H+ + kaempferol-3-O-rhamnopyranoside. dG'0 -19.1 +/- 0.4 kcal/mol (eQuilibrator)
9. RXN-8266.c.metaexp.CPD-12575 (rxn24732): UDP-glucose + kaempferol-3-O-rhamnopyranoside <=> UDP + kaempferol 3-O-rhamnoside-7-O-glucoside. EC 2.4.1.-
10. RXN-8289.c.metaexp.CPD-12575 (rxn37351): UDP + H+ + kaempferol 3-O-beta-D-glucosyl-(1->2)-glucoside => UDP-glucose + Kaempferol 3-O-glucoside. EC 2.4.1.239; dG'0 1.4 +/- 0.6 kcal/mol (eQuilibrator)
11. RXN-8270.c.metaexp.CPD-12575 (rxn24738): UDP-glucose + Kaempferol 3-O-glucoside <=> UDP + kaempferol 3,7-O-diglucoside. EC 2.4.1.-
12. RXN1F-461.e.maizeexp.CPD-12575 (rxn38541): UDP-glucose + Kaempferol => UDP + H+ + Kaempferol 3-O-glucoside. EC 2.4.1.91; dG'0 -18.3 +/- 0.5 kcal/mol (eQuilibrator)
13. RXN1F-443.c (rxn26521): dTDP-rhamnose + Kaempferol 3-O-glucoside <=> dTDP + kaempferol-3-O-glucopyranoside-7-O-rhamnopyranoside. EC 2.4.1.-
14. kaempferol 3-O-sophoroside 7-O-rhamnosyltransferase (rxn45652): UDP-L-rhamnose + kaempferol 3-O-beta-D-glucosyl-(1->2)-glucoside => UDP + kaempferol 3-O-rhamnosyl(1->2)glucoside-7-O-rhamnoside
15. RXN1F-461.c (rxn26524): Kaempferol + UDP-GLUCOSE => UDP + H+ + Kaempferol 3-O-glucoside. EC 2.4.1.91; dG'0 -19.0 +/- 0.4 kcal/mol (eQuilibrator)
16. RXN1F-443 (rxn31008): UDP-L-rhamnose + Kaempferol 3-O-glucoside <=> UDP + kaempferol-3-O-glucopyranoside-7-O-rhamnopyranoside
17. RXN1F-475.c (rxn26527): dTDP-rhamnose + kaempferol-3-O-rhamnopyranoside <=> dTDP + kaempferol-3-O-rhamnopyranoside-7-O-rhamnopyranoside
18. RXN1F-475 (rxn31011): UDP-L-rhamnose + kaempferol-3-O-rhamnopyranoside <=> UDP + kaempferol-3-O-rhamnopyranoside-7-O-rhamnopyranoside
19. unnamed reaction (rxn45264): UDP-L-rhamnose + kaempferol 3-O-beta-gentiobioside <=> UDP + kaempferol-3-O-[glucopyranosyl(1-6)glucopyranoside]-7-O-rhamnopyranoside
20. unnamed reaction (rxn48460): UDP-glucose + Kaempferol 3-O-glucoside <=> UDP + H+ + kaempferol 3-O-beta-gentiobioside. dG'0 -3.0 +/- 0.6 kcal/mol (eQuilibrator)

Classes: Flavonol Biosynthesis; Flavonoid Biosynthesis; Phenylpropanoid Derivative Biosynthesis; Secondary Metabolite Biosynthesis

Contained in: superpathway of flavones and derivatives biosynthesis

Contains: kaempferol gentiobioside biosynthesis